# Cathepsins
Organism: Homo sapiens
Source: HGNC, mainclass

Members (15):
CTSA, CTSB, CTSC, CTSD, CTSE, CTSF, CTSG, CTSH, CTSK, CTSL, CTSO, CTSS, CTSV, CTSW, CTSZ